Rbp2 (MGI:MGI:97877)
Organism: Mus musculus
Type: Gene Ontology causal activity model

Annotated activities:
- Rbp2 acts causally upstream of or within retinoid metabolic process [author statement supported by traceable reference: PMID 11022035]
- Rbp2 has retinoid binding [author statement supported by traceable reference: PMID 11022035]
- Rbp2 has transmembrane transporter binding [sequence orthology: PMID 31848688]
Other statements:
- Rbp2 (active in synaptic ribbon) [direct assay: PMID 31848688]